MNXR183073: reaction in the MetaNetX namespace

Reaction: alpha-L-fucose + methyl beta-D-galactoside = (Gal)1(LFuc)1(Me)1 + H2O
Not balanced or not checked.
Compounds:
- alpha-L-fucose (MNXM1364298; chebi:42548), C6H12O5, charge 0, SMILES C[C@@H]1O[C@@H](O)[C@@H](O)[C@H](O)[C@@H]1O
- methyl beta-D-galactoside (MNXM3304; chebi:17540), C7H14O6, charge 0, SMILES CO[C@@H]1O[C@H](CO)[C@H](O)[C@H](O)[C@H]1O
- (Gal)1(LFuc)1(Me)1 (MNXM174000; seedM:cpd21668)
- H2O (WATER; mnx:WATER), H2O, charge 0, SMILES [H]O[H]

The same reaction in each source database:
- ModelSEED rxn39609: H2O + (Gal)1(LFuc)1(Me)1 = L-Fucose + Methyl beta-D-galactoside
